# Avermectin A1a aglycone
KEGG compound C11980

## Properties
- Formula: C35H50O8
- Exact mass: 598.3506
- Mol weight: 598.77

## Reactions
- Avermectin B1a aglycone + S-Adenosyl-L-methionine <=> Avermectin A1a aglycone + S-Adenosyl-L-homocysteine (R06477, EC 2.1.1.-)
- Avermectin A1a aglycone + dTDP-L-oleandrose <=> Avermectin A1a monosaccharide + dTDP (R06490, EC 2.4.1.-)

## Pathways
- Biosynthesis of 12-, 14- and 16-membered macrolides (map00522)
- Metabolic pathways (map01100)
- Biosynthesis of secondary metabolites (map01110)

## Modules
- Avermectin biosynthesis, 2-methylbutanoyl-CoA/isobutyryl-CoA => 6,8a-Seco-6,8a-deoxy-5-oxoavermectin 1a/1b aglycone => avermectin A1a/B1a/A1b/B1b (M00777)

## Classification
- Lipids > PK  Polyketides > PK04 Macrolides and lactone polyketides

## Cross-references
- PubChem: 14141
- ChEBI: 29523
- J-GLOBAL: J2.778.802E
